Ortholog: putative permease
KEGG ortholog K03548
Symbol: perM

[Functional classification]
* KEGG Orthology (KO) > Brite Hierarchies > Protein families: signaling and cellular processes > Transporters
* Transporters > Other transporters > Electrochemical potential-driven transporters

[Genes in model organisms]
* Escherichia coli K-12 MG1655: yfgO
* Pseudomonas aeruginosa PAO1: PA1007

[Cross-references]
* COG: COG0628
* TC: 2.A.86.1
